L-methionine biosynthesis via salvage pathway in Paracoccidioides lutzii (strain ATCC MYA-826 / Pb01) (Paracoccidioides brasiliensis)

Class: Amino-acid biosynthesis

Sub-pathway: L-methionine from S-methyl-5-thio-alpha-D-ribose 1-phosphate
Step 2 of 6: Methylthioribulose-1-phosphate dehydratase, gene MDE1, UniProt C1H861, EC 4.2.1.109
  5-(methylsulfanyl)-D-ribulose 1-phosphate = 5-methylsulfanyl-2,3-dioxopentyl phosphate + H2O [RHEA:15549]
  Cofactors: Zn(2+)
  Location: Cytoplasm
  Function: Catalyzes the dehydration of methylthioribulose-1-phosphate (MTRu-1-P) into 2,3-diketo-5-methylthiopentyl-1-phosphate (DK-MTP-1-P).
  Evidence for the pathway: by sequence model
